Non-canonical cellular responses triggered by high doses of CTS
Na+i,K+i-Dependent and -Independent Signaling Triggered by Cardiotonic Steroids: Facts and Artifacts. Sergei N. Orlov, et al. Molecules. 2017 Apr;22(4):635. PMC6153942, F9

Non-canonical cellular responses triggered by high doses of CTS. Elevation of the [Na+]i/[K+]i ratio triggered by inhibition of the Na+,K+-ATPase (NKA) by CTS or K+-free medium affect transcription and translation via unknown [Na+]i and/or [K+]i sensors S1 and S2, respectively, that, in turn, leads to inhibition of apoptosis in rodent cells expressing α1R-Na+,K+-ATPase. In epithelial cells, elevation of the [Na+]i/[K+]i ratio attenuates tight junction and cell adhesion via monovalent ion sensors S3 and S4, respectively. Interaction of CTS with the Na+,K+-ATPase also leads to conformation transition and interaction with diverse adaptor proteins (AP), including Src, PI3K and InsP3R. In cells expressing α1S-Na+,K+-ATPase, it results in the activation of p38 MAPK and the oncotic mode of cell death. Unlike the suppression of apoptosis, K+-free medium does not trigger oncosis, suggesting that the increased [Na+]i/[K+]i ratio contributes to this signaling pathway via the hypothetical sensor S5. The role of Na+i,K+i-independent signals in cellular responses triggered via adaptor proteins (AP) and unknown intermediates (?) should be examined further.
